NHP2L1: innate immunity interactions
Curated in InnateDB. Organism: Homo sapiens.

- BMI1 interacts with NHP2L1 (physical association). coimmunoprecipitation, epithelial cell, prostate gland, PMID 24457600; affinity chromatography technology, PMID 24457600
- RNF2 interacts with NHP2L1 (physical association). coimmunoprecipitation, epithelial cell, prostate gland, PMID 24457600; affinity chromatography technology, PMID 24457600
- SUZ12 interacts with NHP2L1 (physical association). anti bait coimmunoprecipitation, epithelial cell, prostate gland, PMID 24457600; affinity chromatography technology, PMID 24457600